caffeine degradation IV (bacteria, via demethylation and oxidation) (MetaCyc pathway)

16 reactions in ModelSEED biochemistry, ordered through shared intermediates.

1. NADPH + O2 + H+ + Caffeine => H2O + NADP + Formaldehyde + Paraxanthine
  R07939, rxn07729; EC 1.13.12.-, 1.14.13.179, 1.14.14.1
2. NADH + O2 + H+ + Paraxanthine => H2O + NAD + Formaldehyde + 7-Methylxanthine
  R07957, rxn07747; EC 1.13.12.-
3. NADH + O2 + H+ + 7-Methylxanthine => H2O + NAD + Formaldehyde + XAN
  7-methylxanthine:oxygen oxidoreductase (demethylating), rxn07755; EC 1.14.13.128
4. H2O + NAD + XAN <=> NADH + H+ + Urate
  xanthine:NAD+ oxidoreductase, rxn01522; EC 1.1.1.204, 1.17.1.4
5. NADH + O2 + H+ + Caffeine => H2O + NAD + Formaldehyde + Theobromine
  R07955, rxn07745; EC 1.13.12.-, 1.14.13.178
6. NADH + O2 + H+ + Theobromine => H2O + NAD + Formaldehyde + 7-Methylxanthine
  R07961, rxn07751; EC 1.13.12.-
7. NADPH + O2 + H+ + 7-Methylxanthine => H2O + NADP + Formaldehyde + XAN
  7-methylxanthine:oxygen oxidoreductase (demethylating), rxn07756; EC 1.14.13.128
8. H2O + O2 + XAN => H2O2 + Urate
  Xanthine:oxygen oxidoreductase, rxn01524; EC 1.17.3.2
9. O2 + H+ + Caffeine + NADH-P-OR-NOP <=> H2O + Formaldehyde + Paraxanthine + NAD-P-OR-NOP
  caffeine N3-demethylase (NADPH), rxn40540; EC 1.14.13.179
10. H2O + O2 + Paraxanthine => H2O2 + 1,7-Dimethyluric acid
  1,7-dimethylxanthine:oxygen oxidoreductase, rxn07767; EC 1.17.3.2
11. O2 + H+ + Caffeine + NADH-P-OR-NOP <=> H2O + Formaldehyde + Theobromine + NAD-P-OR-NOP
  caffeine N1-demethylase (NADH), rxn46029
12. H2O + O2 + Theobromine => H2O2 + 3,7-Dimethyluric acid
  3,7-dimethylxanthine:oxygen oxidoreductase, rxn07768; EC 1.17.3.2
13. H2O + O2 + 7-Methylxanthine => H2O2 + 7-Methyluric acid
  7-methylxanthine:oxygen oxidoreductase, rxn07769; EC 1.17.3.2
14. O2 + H+ + 7-Methylxanthine + NADH-P-OR-NOP <=> H2O + Formaldehyde + XAN + NAD-P-OR-NOP
  heteroxanthine demethylase (NADH), rxn21901; EC 1.14.13.128
15. O2 + H+ + Theobromine + NADH-P-OR-NOP <=> H2O + Formaldehyde + 7-Methylxanthine + NAD-P-OR-NOP
  theobromine N3-demethylase (NADH), rxn43164
16. O2 + H+ + Paraxanthine + NADH-P-OR-NOP <=> H2O + Formaldehyde + 7-Methylxanthine + NAD-P-OR-NOP
  paraxanthine N1-demethylase (NADH), rxn44936

Classes: Caffeine Degradation; Alkaloid Degradation; Nitrogen Containing Secondary Compound Degradation; Secondary Metabolite Degradation; Degradation/Utilization/Assimilation

Contains: caffeine degradation III (bacteria, via demethylation)